KRT6B: innate immunity interactions
Curated in InnateDB. Organism: Homo sapiens.

NDUFAF1 physically interacts with KRT6B (physical interaction). tandem affinity purification, kidney cell line, PMID 17344420
Phosphorylation of KRT6B by Mapk14 (phosphorylation; Mapk14 as enzyme, KRT6B as enzyme target). in-gel kinase assay, PMID 12058054